A pathway in Homo sapiens.

Steps of the pathway (the order is not curated; it follows the arrows of the diagram):
1. [Fatty acid synthesis] leads to Fatty acyl CoA (dashed line)
2. Fatty acyl CoA is converted to Acyl dihydroxyacetone phosphate (catalysed by (GNPAT, AGPS))
3. Acyl dihydroxyacetone phosphate is converted to Lysophosphatidic acid (catalysed by AYR1)
4. Lysophosphatidic acid is converted to Phosphatidic acid (catalysed by (AGPAT1, AGPAT2, AGPAT5, AGPAT3, AGPAT4))
5. Phosphatidic acid is converted to Diacylglycerol (catalysed by (PPAP2B (PLPP3), PPAP2A (PLPP1), PPAP2C (PLPP2)))
6. Diacylglycerol is converted to Triacylglycerol (catalysed by (DGAT2, DGAT1))
7. Triacylglycerol is converted to Monoacylglycerol (catalysed by (LIPF, LPL, PNPLA2, LIPC, LIPE); dashed line)
8. Monoacylglycerol is converted to Diacylglycerol (catalysed by (MOGAT1, MOGAT2, MOGAT3))
9. Fatty acyl CoA is converted to Lysophosphatidic acid (catalysed by GPAM)
10. Fatty acyl CoA is converted to Triacylglycerol (catalysed by (DGAT2, DGAT1))
11. Dihydroxyacetone phosphate is converted to Acyl dihydroxyacetone phosphate (catalysed by (GNPAT, AGPS))
12. Dihydroxyacetone phosphate is converted to Glycerol-3-phosphate (catalysed by GPD1)
13. Glycerol-3-phosphate is converted to Lysophosphatidic acid
14. Glycerol is converted to Glycerol-3-phosphate (catalysed by (GK, GK2))

Gene products (24): PLPP3, GPD1, DGAT2, LIPF, AGPAT1, PLPP1, MOGAT1, GNPAT, GK, PLPP2, AGPAT2, LPL, GPAM, MOGAT2, PNPLA2, AGPS, AGPAT5, GK2, DGAT1, LIPC, MOGAT3, AGPAT3, LIPE, AGPAT4

Small molecules: Diacylglycerol (KEGG Compound C00165), Acyl dihydroxyacetone phosphate (KEGG Compound C03372), Fatty acyl CoA (CHEBI:37554), Glycerol (CAS 56-81-5), Triacylglycerol (KEGG Compound C00422), Monoacylglycerol (KEGG Compound C01885), Phosphatidic acid (PubChem-compound 5460104), Dihydroxyacetone phosphate (CAS 57-04-5), Lysophosphatidic acid (PubChem-compound 5497152), Dihydroxyacetone phosphate (HMDB0001473), Glycerol-3-phosphate (KEGG Compound C00093)

Pathway name: Triacylglyceride synthesis
Homo sapiens pathway, WikiPathways WP325
Classified as: triacylglycerol biosynthetic pathway

Triacylglyceride (or triglyceride) is a major component of skin oils, animal and vegetable fats, and supports the transfer of adipose and glucose between the liver and circulatory system. Triacylglyceride is synthesized from glycerol and three fatty acids. The terminal step of synthesis is performed by Diglyceride acyltransferase (DGAT).

Linked pathways: Fatty acid synthesis
Diagram labels: Only 1 of these enzymes is needed; Degradation path